Target: ATP13A1
Organism: Homo sapiens
Identifier: Q9HD20
Protein name: Endoplasmic reticulum transmembrane helix translocase

Regulation collected from pathway and interaction resources:
1. YY1 (Transcriptional repressor protein YY1) represses transcription of ATP13A1 [ENCODE-proximal, HOCOMOCO, ORegAnno, DoRothEA confidence A; PMID 22951020]
2. Binding partners, no direction known: SCN3B [HINT, HuRI; PMID 33961781]

Intercellular roles and location: intracellular, receptor, transmembrane, transporter